Metabolic pattern diagram of CsTAU1 in reducing salt–alkali stress
Cloning and Function Analysis of the CsTAU1 in Response to Salt–Alkali Stress. Fan Zhang, et al. Genes (Basel). 2024 May;15(5). PMC11120846, F9

Metabolic pattern diagram of CsTAU1 in reducing salt–alkali stress. (A) Heatmap of SAT and NSAT; (B) metabolic pathway diagram

Candidate Homo sapiens genes, from OCR of the figure and alias matching: DECR1, SLCO6A1, GSTK1, GSTA1, GSTA2, GSTA3, GSTA4, GSTA5, GSTM1, GSTM2, GSTM3, GSTM4, GSTM5, GSTO1, GSTO2, GSTP1, GSTT1, GSTT2, GSTZ1, GSTT2B, CAT, CRAT, GLYAT
